Thiamylal Drug Metabolism (SMP0130700, PW132368)

Organism: Homo sapiens
Category: Metabolite Pathway / Metabolic

Description:
Thiamylal is a drug that is not metabolized by the human body as determined by current research and biotransformer analysis. Thiamylal passes through the liver and is then excreted from the body mainly through the kidney.

Proteins:
Solute carrier organic anion transporter family member 1B1 (SLCO1B1, Q9Y6L6)

Compounds and other labels in the diagram:
Liver; Thiamylal

References:
PMID 29126136, PMID 10358072, PMID 10601278, PMID 10644574